Relations of Homo sapiens RPL3P4 in Comparative Toxicogenomics Database, through Pathway Commons
Pathway Commons computed the links between genes from records about chemicals. Many just mean that two genes share a chemical or a treatment in the cited papers.

RPL3P4 has its expression controlled by NAT10 [PMID 35877022].
RPL3P4 is affected by aristolochic acid A [PMID 33212167]; methylparaben [PMID 31745603].